MNXR195730: ATP:lombricine N-phosphotransferase

Reaction: N-phospho-L-lombricine (MNXM1371676) + H(+) (MNXM1) + ADP (MNXM40333) = ATP (MNXM3) + D-lombricine (MNXM5700)
Mass and charge balanced.
Compounds:
- N-phospho-L-lombricine (MNXM1371676; chebi:58356), C6H14N4O9P2, charge -2, SMILES [NH2+]=C(NCCOP(=O)([O-])OC[C@H]([NH3+])C(=O)[O-])NP(=O)([O-])[O-]
- H(+) (MNXM1; mnx:PROTON), H, charge 1, SMILES [H+]
- ADP (MNXM40333; chebi:456216), C10H12N5O10P2, charge -3, SMILES NC1=NC=NC2=C1N=CN2[C@@H]1O[C@H](COP(=O)([O-])OP(=O)([O-])[O-])[C@@H](O)[C@H]1O
- ATP (MNXM3; chebi:30616), C10H12N5O13P3, charge -4, SMILES NC1=NC=NC2=C1N=CN2[C@@H]1O[C@H](COP(=O)([O-])OP(=O)([O-])OP(=O)([O-])[O-])[C@@H](O)[C@H]1O
- D-lombricine (MNXM5700; chebi:32969), C6H15N4O6P, charge 0, SMILES N=C(N)NCCOP(=O)(O)OC[C@@H](N)C(=O)O
EC numbers: 2.7.3.5 (lombricine kinase)

The same reaction in each source database:
- ModelSEED rxn20049 (ATP:lombricine N-phosphotransferase; LOMBRICINE-KINASE-RXN.c; lombricine kinase): ATP + D-Lombricine = ADP + H+ + N-Phospholombricine
